2,6,10,14-tetramethylpentadecanoate + ATP + CoA = pristanoyl-CoA + AMP + diphosphate
Rhea reaction RHEA:47264

Left side:
- 2,6,10,14-tetramethylpentadecanoate [pristanate]: CHEBI:77268; formula C19H37O2, charge -1; SMILES CC(C)CCCC(C)CCCC(C)CCCC(C)C(=O)[O-]
- ATP [ATP(4−)]: CHEBI:30616; formula C10H12N5O13P3, charge -4; SMILES Nc1ncnc2c1ncn2[C@@H]1O[C@H](COP(=O)([O-])OP(=O)([O-])OP(=O)([O-])[O-])[C@@H](O)[C@H]1O
- CoA [coenzyme A(4−)]: CHEBI:57287; formula C21H32N7O16P3S, charge -4; SMILES CC(C)(COP(=O)([O-])OP(=O)([O-])OC[C@H]1O[C@@H](n2cnc3c(N)ncnc32)[C@H](O)[C@@H]1OP(=O)([O-])[O-])[C@@H](O)C(=O)NCCC(=O)NCCS
Right side:
- pristanoyl-CoA [pristanoyl-CoA(4−)]: CHEBI:77250; formula C40H68N7O17P3S, charge -4; SMILES CC(C)CCCC(C)CCCC(C)CCCC(C)C(=O)SCCNC(=O)CCNC(=O)[C@H](O)C(C)(C)COP(=O)([O-])OP(=O)([O-])OC[C@H]1O[C@@H](n2cnc3c(N)ncnc32)[C@H](O)[C@@H]1OP(=O)([O-])[O-]
- AMP [adenosine 5'-monophosphate(2−)]: CHEBI:456215; formula C10H12N5O7P, charge -2; SMILES Nc1ncnc2c1ncn2[C@@H]1O[C@H](COP(=O)([O-])[O-])[C@@H](O)[C@H]1O
- diphosphate [diphosphate(3−)]: CHEBI:33019; formula HO7P2, charge -3; SMILES O=P([O-])([O-])OP(=O)([O-])O
Reaction SMILES (left to right): CC(C)CCCC(C)CCCC(C)CCCC(C)C(=O)[O-].NC1=NC=NC2=C1N=CN2[C@@H]1O[C@H](COP(=O)([O-])OP(=O)([O-])OP(=O)([O-])[O-])[C@@H](O)[C@H]1O.CC(C)(COP(=O)([O-])OP(=O)([O-])OC[C@H]1O[C@@H](N2C=NC3=C2N=CN=C3N)[C@H](O)[C@@H]1OP(=O)([O-])[O-])[C@@H](O)C(=O)NCCC(=O)NCCS>>CC(C)CCCC(C)CCCC(C)CCCC(C)C(=O)SCCNC(=O)CCNC(=O)[C@H](O)C(C)(C)COP(=O)([O-])OP(=O)([O-])OC[C@H]1O[C@@H](N2C=NC3=C2N=CN=C3N)[C@H](O)[C@@H]1OP(=O)([O-])[O-].NC1=NC=NC2=C1N=CN2[C@@H]1O[C@H](COP(=O)([O-])[O-])[C@@H](O)[C@H]1O.O=P([O-])([O-])OP(=O)([O-])O
Status: approved, chemically balanced.
Gene Ontology function: GO:0070251 pristanate-CoA ligase activity
Cross-references: Reactome R-HSA-389632.4; MetaCyc RXN66-484
Specific form of: a long-chain fatty acid + ATP + CoA = a long-chain fatty acyl-CoA + AMP + diphosphate (RHEA:15421)

Enzymes curated in Swiss-Prot (7 proteins, 4 organisms):
- Homo sapiens (Human): SLC27A2, Long-chain fatty acid transport protein 2 (O14975; physiological direction left-to-right; experimental; PMID:10198260); ACSL1, Long-chain-fatty-acid--CoA ligase 1 (P33121; physiological direction left-to-right; by similarity)
- Rattus norvegicus (Rat): Acsl1, Long-chain-fatty-acid--CoA ligase 1 (P18163; physiological direction left-to-right; experimental; PMID:10198260); Slc27a2, Long-chain fatty acid transport protein 2 (P97524; physiological direction left-to-right; by similarity)
- Cavia porcellus (Guinea pig): ACSL1, Long-chain-fatty-acid--CoA ligase 1 (Q9JID6; physiological direction left-to-right; by similarity)
- Mus musculus (Mouse): Slc27a2, Long-chain fatty acid transport protein 2 (O35488; physiological direction left-to-right; by similarity); Acsl1, Long-chain-fatty-acid--CoA ligase 1 (P41216; physiological direction left-to-right; by similarity)

Literature: PMID:10198260
